Organism: Bacillus subtilis 168
Source: SubtiWiki

Genes in order:
1. mpr (BSU_02240): extracellular metalloprotease
2. ybfJ (BSU_02250): unknown

Repressed by: codY

Operon: mpr to ybfJ operon
